Reaction: Trans,Cis,Cis-2,7,10-Hexadecatrienoyl Coenzyme A (MNXM744480) = 3Z,7Z,10Z-Hexadecatrienoyl Coenzyme A (MNXM744487)
Mass and charge balanced.

The same reaction in each source database:
- BiGG: Trans,Cis,Cis-2,7,10-Hexadecatrienoyl Coenzyme A = 3Z,7Z,10Z-Hexadecatrienoyl Coenzyme A

Names: Dodecenoyl Coenzyme A Isomerase

Source identifiers: BiGG RE2992M, BiGG RE2992X
MetaNetX MNXR162477
